Reaction: FADH2 + trans,octacis-Decaprenylphospho-beta-D-erythro-pentofuranosid-2-ulose + 2 H(+) = FAD + trans,octacis-Decaprenylphospho-beta-D-ribofuranose
Mass and charge balanced.
Compounds:
- FADH2 (MNXM1105762; chebi:58307), C27H33N9O15P2, charge -2, SMILES CC1=CC2=C(C=C1C)N(C[C@H](O)[C@H](O)[C@H](O)COP(=O)([O-])OP(=O)([O-])OC[C@H]1O[C@@H](N3C=NC4=C3N=CN=C4N)[C@H](O)[C@@H]1O)C1=C(N2)C(=O)NC(=O)N1
- trans,octacis-Decaprenylphospho-beta-D-erythro-pentofuranosid-2-ulose (MNXM1364642; keggC:C20369), C55H89O8P, charge 0, SMILES CC(C)=CCC/C(C)=C/CC/C(C)=C\CC/C(C)=C\CC/C(C)=C\CC/C(C)=C\CC/C(C)=C\CC/C(C)=C\CC/C(C)=C\CC/C(C)=C\COP(=O)(O)O[C@@H]1O[C@H](CO)[C@@H](O)C1=O
- H(+) (MNXM1; mnx:PROTON), H, charge 1, SMILES [H+]
- FAD (MNXM1364149; chebi:57692), C27H33N9O15P2, charge 0, SMILES CC1=CC2=C(C=C1C)N(C[C@H](O)[C@H](O)[C@H](O)COP(=O)(O)OP(=O)(O)OC[C@H]1O[C@@H](N3C=NC4=C3N=CN=C4N)[C@H](O)[C@@H]1O)C1=NC(=O)NC(=O)C1=N2
- trans,octacis-Decaprenylphospho-beta-D-ribofuranose (MNXM1364646; keggC:C20368), C55H91O8P, charge 0, SMILES CC(C)=CCC/C(C)=C/CC/C(C)=C\CC/C(C)=C\CC/C(C)=C\CC/C(C)=C\CC/C(C)=C\CC/C(C)=C\CC/C(C)=C\CC/C(C)=C\COP(=O)(O)O[C@@H]1O[C@H](CO)[C@@H](O)[C@H]1O

The same reaction in each source database:
- KEGG: trans,octacis-Decaprenylphospho-beta-D-ribofuranose + FAD <=> trans,octacis-Decaprenylphospho-beta-D-erythro-pentofuranosid-2-ulose + FADH2

Names: trans,octacis-decaprenylphospho-beta-D-ribofuranose:FAD 2-oxidoreductase; decaprenylphospho-beta-D-ribofuranose 2-dehydrogenase
EC numbers: 1.1.98.3 (decaprenylphospho-beta-D-ribofuranose 2-dehydrogenase)
Source identifiers: KEGG R10112
MetaNetX MNXR192280
